Putative mannosyl-3-phosphoglycerate phosphatase (yedP, UniProt P76329)

Organism: Escherichia coli K-12
EC: 3.1.3.70

Reactions catalysed
2-(α-D-Mannosyl)-3-phosphoglycerate + Water + 2(α-D-mannosyl)-3-phosphoglycerate => 2(α-D-Mannosyl)-D-glycerate + Phosphate

Function
Involved in catalytic activity. 2(alpha-D-mannosyl)-3-phosphoglycerate + H(2)O = 2(alpha-D-mannosyl)-D-glycerate + phosphate.